Metergoline
Homo sapiens, Comparative Toxicogenomics Database, MeSH D008711

Interactions in context:
- Metergoline binds to and results in decreased activity of HTR7 protein (PMID 18996971, 19509219)
- [Metergoline binds to and results in decreased activity of HTR7 protein] inhibits the reaction [5-carboxamidotryptamine results in increased abundance of Cyclic AMP] (PMID 14578406)
- [Metergoline binds to and results in decreased activity of HTR7 protein] inhibits the reaction [Colforsin results in increased abundance of Cyclic AMP] (PMID 19509219)

Effects on cell and tissue processes:
- Metergoline inhibits the reaction [Serotonin results in increased cell population proliferation], in Lung, Cell Line, Tumor (PMID 8221698)
